# SLC6A4+TPH1
Organism: Homo sapiens

Receptors in cell-cell communication lists:
- HTR1A (5-hydroxytryptamine receptor 1A): listed by OmniPath ligrecextra; PMID 23328530
- HTR1B (5-hydroxytryptamine receptor 1B): listed by OmniPath ligrecextra; PMID 23328530
- HTR1D (5-hydroxytryptamine receptor 1D): listed by OmniPath ligrecextra; PMID 23328530
- HTR1E (5-hydroxytryptamine receptor 1E): listed by OmniPath ligrecextra; PMID 23328530
- HTR1F (5-hydroxytryptamine receptor 1F): listed by OmniPath ligrecextra; PMID 23328530
- HTR2A (5-hydroxytryptamine receptor 2A): listed by OmniPath ligrecextra; PMID 23328530
- HTR2B (5-hydroxytryptamine receptor 2B): listed by OmniPath ligrecextra; PMID 23328530
- HTR2C (5-hydroxytryptamine receptor 2C): listed by OmniPath ligrecextra; PMID 23328530
- HTR3A+HTR3B+HTR3C+HTR3D: listed by OmniPath ligrecextra
- HTR4 (5-hydroxytryptamine receptor 4): listed by OmniPath ligrecextra; PMID 23328530
- HTR5A (5-hydroxytryptamine receptor 5A): listed by OmniPath ligrecextra; PMID 23328530
- HTR6 (5-hydroxytryptamine receptor 6): listed by OmniPath ligrecextra; PMID 23328530
- HTR7 (5-hydroxytryptamine receptor 7): listed by OmniPath ligrecextra; PMID 23328530